MNXR172273: cytosol alanyl aminopeptidase

Reaction: Ala-4-methylcoumaryl-7-amide (MNXM1099729) + H2O (WATER) = L-alanine (MNXM1105732) + coumarin 120 (MNXM16857)
Not balanced or not checked.
EC numbers: 3.4.11.14 (cytosol alanyl aminopeptidase)

The same reaction in each source database:
- SABIO-RK 14398: H2O + Ala-4-methylcoumaryl-7-amide = L-Alanine + NH2Mec
